Metabolic pathways (SABIO-RK pathway) (part 3 of 16)

391. Coenzyme A + Homocitrate <-> H2O + Acetyl-CoA + 2-Oxoglutarate
   homocitrate synthase (EC 2.3.3.14): Azotobacter vinelandii nifV (P05342); Saccharomyces cerevisiae LYS20 (P48570), LYS21 (Q12122); Thermus thermophilus lys20 (O87198)
   inhibitors (-): Citrate; Lysine; desulfo-CoA
392. Homocitrate <-> H2O + But-1-ene-1,2,4-tricarboxylate
   homoaconitate hydratase (EC 4.2.1.36): Methanocaldococcus jannaschii hacA (Q58409), hacB (Q58667)
   inhibitors (-): trans-Aconitate
393. (S)-3-Hydroxyhexadecanoyl-CoA <-> H2O + trans-Hexadec-2-enoyl-CoA
   enoyl-CoA hydratase (EC 4.2.1.17): Bos taurus ECHS1 (Q58DM8)
394. NAD+ + (S)-3-Hydroxyhexadecanoyl-CoA <-> NADH + H+ + 3-Oxopalmitoyl-CoA
   3-hydroxyacyl-CoA dehydrogenase (EC 1.1.1.35): Homo sapiens HSD17B10 (Q99714)
   long-chain-3-hydroxyacyl-CoA dehydrogenase (EC 1.1.1.211): Homo sapiens HADHA (P40939)
395. 2-Carboxy-2,5-dihydro-5-oxofuran-2-acetate <-> 3-Carboxy-cis,cis-muconate
   3-carboxy-cis,cis-muconate cycloisomerase (EC 5.5.1.2): Pseudomonas putida pcaB (P32427)
   inhibitors (-): Cl-
396. 2-Carboxy-2,5-dihydro-5-oxofuran-2-acetate <-> CO2 + 2-Oxo-2,3-dihydrofuran-5-acetate
397. D-Lactate + 2 Ferricytochrome c-553 <-> Pyruvate + 2 Ferrocytochrome c-553
398. NAD+ + Hexanoyl-[acp] <-> NADH + H+ + trans-Hex-2-enoyl-[acp]
   enoyl-[acyl-carrier-protein] reductase (NADH) (EC 1.3.1.9): Spinacia oleracea
399. NADP+ + Hexanoyl-[acp] <-> H+ + NADPH + trans-Hex-2-enoyl-[acp]
400. Malonyl-[acyl-carrier protein] + Hexanoyl-[acp] <-> CO2 + Holo-[acyl-carrier protein] + 3-Oxooctanoyl-[acp]
   beta-ketoacyl-acyl-carrier-protein synthase I (EC 2.3.1.41): Homo sapiens OXSM (Q9NWU1)
401. O2 + Linoleoyl-CoA + Reduced acceptor <-> 2 H2O + gamma-Linolenoyl-CoA + Acceptor
402. O2 + Reduced acceptor + Neurosporene <-> 2 H2O + Acceptor + Lycopene
403. H2O + Neurosporene <-> 1-Hydroxyneurosporene
   carotenoid 1,2-hydratase (EC 4.2.1.131): Rhodobacter capsulatus crtC (P17058); Rubrivivax gelatinosus crtC (P95619)
404. delta-Carotene <-> alpha-Carotene
405. delta-Carotene <-> Lycopene
406. NADP+ + Ergosterol <-> H+ + NADPH + Ergosta-5,7,22,24(28)-tetraen-3beta-ol
407. Acetyl-CoA + L-cysteine-S-conjugate <-> Coenzyme A + S-Substituted N-acetyl-L-cysteine
   cysteine-S-conjugate N-acetyltransferase (EC 2.3.1.80): Sus scrofa
408. 1,2-Bis(4-hydroxyphenyl)-2-propanol <-> H2O + 4,4'-Dihydroxy-alpha-methylstilbene
409. ATP + 2-Deoxy-5-keto-D-gluconic acid <-> ADP + 2-Deoxy-5-keto-D-gluconic acid 6-phosphate
410. Oxaloacetate + L-Arogenate <-> L-Aspartate + Prephenate
   aspartate transaminase (EC 2.6.1.1): Arabidopsis thaliana PAT (Q9SIE1); Petunia hybrida PPA-AT (E9L7A5)
   cofactors: Pyridoxal phosphate
411. 2-Oxoglutarate + L-Arogenate <-> L-Glutamate + Prephenate
   aspartate transaminase (EC 2.6.1.1): Arabidopsis thaliana PAT (Q9SIE1); Petunia hybrida PPA-AT (E9L7A5)
   cofactors: Pyridoxal phosphate
412. L-Arogenate <-> H2O + L-Phenylalanine + CO2
   arogenate dehydratase (EC 4.2.1.91): Arabidopsis thaliana ADT5 (Q9FNJ8), ADT6 (Q9SGD6), ADT3 (Q9ZUY3); Nicotiana sylvestris; Pantoea agglomerans; Pseudomonas aeruginosa pheC (Q01269); Sorghum bicolor; Spinacia oleracea
   activators (+): L-Tyrosine; Tyrosine
   inhibitors (-): Prephenate
413. NAD+ + L-Arogenate <-> NADH + H+ + L-Tyrosine + CO2
   arogenate dehydrogenase (EC 1.3.1.43): Pseudomonas aeruginosa
414. NADP+ + L-Arogenate <-> H+ + L-Tyrosine + NADPH + CO2
   arogenate dehydrogenase (NADP+) (EC 1.3.1.78): Arabidopsis thaliana TYRAAT1 (Q944B6), TYRAAT2 (Q9LMR3); Vigna radiata
   inhibitors (-): AMP; Prephenate; cis-Aconitate; p-Hydroxymercuribenzoate
415. 3-(2-Hydroxyphenyl)propanoate <-> Phenylpropanoate
416. NAD+ + 3-(2-Hydroxyphenyl)propanoate <-> NADH + H+ + 2-Coumarate
417. NAD+ + 3alpha,7alpha-Dihydroxy-5beta-cholestane <-> NADH + H+ + 7alpha-Hydroxy-5beta-cholestan-3-one
   3alpha-hydroxysteroid dehydrogenase (A-specific) (EC 1.1.1.213): Rattus norvegicus Akr1c9 (P23457)
418. NADP+ + 3alpha,7alpha-Dihydroxy-5beta-cholestane <-> H+ + NADPH + 7alpha-Hydroxy-5beta-cholestan-3-one
   3alpha-hydroxysteroid dehydrogenase (A-specific) (EC 1.1.1.213): Rattus norvegicus Akr1c9 (P23457)
   3alpha-hydroxysteroid dehydrogenase (B-specific) (EC 1.1.1.50): Homo sapiens AKR1C4 (P17516)
   inhibitors (-): Dexamethasone; Indomethacin
419. H+ + NADPH + O2 + 3alpha,7alpha-Dihydroxy-5beta-cholestane <-> H2O + NADP+ + 3alpha,7alpha,12alpha-Trihydroxy-5beta-cholestane
420. O2 + 2-Oxoglutarate + cis-3,4-Leucopelargonidin <-> H2O + CO2 + Succinate + Dihydrokaempferol
421. NADP+ + cis-3,4-Leucopelargonidin <-> H+ + NADPH + Dihydrokaempferol
422. O2 + 2-Oxoglutarate + cis-3,4-Leucopelargonidin <-> 2 H2O + CO2 + Succinate + Pelargonidin
423. Ethanol + NADP+ <-> H+ + NADPH + Acetaldehyde
   alcohol dehydrogenase (NADP+) (EC 1.1.1.2): Rana perezi ADH8 (O57380); Saccharomyces cerevisiae; Sus scrofa AKR1A1 (P50578)
   carbonyl reductase (NADPH) (EC 1.1.1.184): Cavia porcellus
   alcohol dehydrogenase (EC 1.1.1.1): Cupriavidus necator; Kluyveromyces lactis ADH3 (P49384); Pyrococcus furiosus adhA (O73949)
424. NAD+ + Ethanol <-> NADH + H+ + Acetaldehyde
   alcohol dehydrogenase (EC 1.1.1.1): Acetobacter pasteurianus; Coturnix coturnix japonica ADH1 (P19631); Cupriavidus necator; Danio rerio adh8a (Q6P0S5); Desulfovibrio gigas Q9R593; Drosophila lebanonensis Adh (P10807); Drosophila melanogaster Adh (P00334); Equus caballus P00327, P00328; Homo sapiens ADH1B (P00325), ADH1C (P00326), ADH1A (P07327), ADH4 (P08319), ADH5 (P11766); Kluyveromyces lactis ADH3 (P49384); Lactococcus lactis subsp. cremoris; Lactococcus lactis subsp. lactis; Macaca mulatta ADH1A (P28469); Mesocricetus auratus; Moraxella sp. P81786; Mus musculus Adh1 (P00329), Adh4 (Q9QYY9); Phaseolus vulgaris; Rattus norvegicus Adh5 (P12711); Saccharomyces cerevisiae ADH1 (P00330), ADH4 (P10127), ADH5 (P38113); Saimiri sciureus; Struthio camelus ADH4 (P80468); Sulfolobus solfataricus adh (P39462); Zea mays
   carbonyl reductase (NADPH) (EC 1.1.1.184): Cavia porcellus
   S-(hydroxymethyl)glutathione dehydrogenase (EC 1.1.1.284): Homo sapiens ADH5 (P11766)
   methanol dehydrogenase (EC 1.1.1.244): Bacillus methanolicus mdh (P31005), act (Q8KP10)
   activators (+): Mg2+; Octanoate
   inhibitors (-): 1,10-Phenanthroline; 2-Chloroethanol; 3-Acetylpyridine-adenine dinucleotide; 5alpha-Androstane-17beta-ol-3-one; ADP; ADPribose; AMP; ATP; Biochanin; Daidzein; Fomepizole; Genistein; Isobutyramide; Octanoate; Pyrazole; Testosterone; Tetramethylen sulfoxide; Tetramethylene sulfoxid; Trifluoroethanol; o-Phenantroline
   cofactors: Mg2+; Zn2+
425. H2O + Glucobrassicin <-> D-Glucose + Sulfate + 3-Indoleacetonitrile + Sulfur
426. Glycine + Lipoylprotein <-> CO2 + S-Aminomethyldihydrolipoylprotein
   glycine dehydrogenase (decarboxylating) (EC 1.4.4.2): Gallus gallus GCSH (P11183), GLDC (P15505); Rattus norvegicus Q9WUP5
   inhibitors (-): Methylamine
   cofactors: Pyridoxal phosphate
427. H2O + O-Phospho-L-serine <-> Phosphate + L-Serine
   phosphoserine phosphatase (EC 3.1.3.3): Escherichia coli serB (P0AGB0); Rattus norvegicus Psph (Q5M819); Thermus thermophilus TT_C1695 (Q72H00)
   cofactors: Mg2+
428. Hydrogen sulfide + O-Phospho-L-serine <-> Phosphate + L-Cysteine
   cysteine synthase (EC 2.5.1.47): Aeropyrum pernix cysO (Q9YBL2)
429. H2O + O-Phospho-L-serine <-> Phosphate + Serine
   N-acylneuraminate-9-phosphatase (EC 3.1.3.29): Homo sapiens NANP (Q8TBE9)
   acid phosphatase (EC 3.1.3.2): Lupinus luteus
430. 2-Oxoglutarate + O-Phospho-L-serine <-> L-Glutamate + 3-Phosphohydroxypyruvate
   phosphoserine transaminase (EC 2.6.1.52): Arabidopsis thaliana; Entamoeba histolytica; Escherichia coli serC (P23721); Homo sapiens PSAT1 (Q9Y617); Spinacia oleracea
   cofactors: Pyridoxal phosphate
431. Succinyl-CoA + L-Citramalate <-> Succinate + L-Citramalyl-CoA
432. Acetyl-CoA + L-Citramalate <-> Acetate + L-Citramalyl-CoA
433. L-Citramalate <-> H2O + Mesaconate
434. L-Citramalate <-> Pyruvate + Acetate
435. S-Adenosyl-L-methionine + Precorrin 3B <-> S-Adenosyl-L-homocysteine + Precorrin 4
436. NADH + H+ + 9-cis-Retinal <-> NAD+ + 9-cis-Retinol
   alcohol dehydrogenase (EC 1.1.1.1): Homo sapiens ADH1B (P00325), ADH4 (P08319); Mus musculus Adh1 (P00329), Adh4 (Q9QYY9)
437. H+ + NADPH + 9-cis-Retinal <-> NADP+ + 9-cis-Retinol
   aldehyde reductase (EC 1.1.1.21): Homo sapiens AKR1B10 (O60218), AKR1B1 (P15121)
   retinol dehydrogenase (EC 1.1.1.105): Homo sapiens
438. NAD+ + Butyryl-[acp] <-> NADH + H+ + But-2-enoyl-[acyl-carrier protein]
   enoyl-[acyl-carrier-protein] reductase (NADH) (EC 1.3.1.9): Escherichia coli fabI (P0AEK4); Haemophilus influenzae fabI (P44432); Spinacia oleracea; Streptococcus pneumoniae fabK (Q9FBC5); Vibrio cholerae fabV (Q9KRA3)
   inhibitors (-): (2E)-3-(6-Acetamidopyridin-3-yl)-N-methyl-N-[(1-methyl-1H-indol-2-yl)methyl]prop-2-enamide; (2R)-2-[(Carbomethoxy)methyl]-N,4-dimethyl-N-(1-methyl-1H-indol-2-ylmethyl)-3-oxo-2,3,4,5-tetrahydro-1H-1,4-benzodiazepine-7-carboxamide; (2S)-2-[(Carbomethoxy)methyl]-N,4-dimethyl-N-(1-methyl-1H-indol-2-ylmethyl)-3-oxo-2,3,4,5-tetrahydro-1H-1,4-benzodiazepine-7-carboxamide; (E)-3-(2-Aminopyrimidin-5-yl)-N-methyl-N-(1-methyl-1H-indol-2-ylmethyl)acrylamide; (E)-3-(4-Aminophenyl)-N-methyl-N-(1-methyl-1H-indol-2-ylmethyl)acrylamide; (E)-3-(6-Acetylamino-5-methylpyridin-3-yl)-N-methylN-(1-methyl-1H-indol-2-ylmethyl)acrylamide; (E)-N-(1,2-Dimethyl-1H-indol-3-ylmethyl)-N-methyl-3-(7-oxo-5,6,7,8-tetrahydro-1,8-naphthyridin-3-yl)acrylamide; (E)-N-Methyl-3-(7-oxo-5,6,7,8-tetrahydro-1,8-naphthyridin-3-yl)-N-(1,2,7-trimethyl-1H-indol-3-ylmethyl)acrylamide; (E)-N-Methyl-N-(1-methyl-1H-indol-2-ylmethyl)-3-(7-oxo-5,6,7,8-tetrahydro-1,8-naphthyridin-3-yl)acrylamide; (E)-N-Methyl-N-(1-methyl-1H-indol-2-ylmethyl)-3-(pyridin-3-yl)acrylamide; (E)-N-Methyl-N-(1-methyl-1H-indol-3-ylmethyl)-3-(7-oxo-5,6,7,8-tetrahydro-1,8-naphthyridin-3-yl)acrylamide; (E)-N-Methyl-N-(2-methyl-1H-indol-3-ylmethyl)-3-(7-oxo-5,6,7,8-tetrahydro-1,8-naphthyridin-3-yl)acrylamide; (E)-N-Methyl-N-[(1-methyl-1H-indol-2-ylmethyl)]-3-(5,6,7,8-tetrahydro-1,8-naphthyridin-3-yl)acrylamide; 2-[(Carbomethoxy)methyl]-N,4-dimethyl-N-(1-methyl-1H-indol-2-ylmethyl)-3-oxo-2,3,4,5-tetrahydro-1H-1,4-benzodiazepine-7-carboxamide; 3-(6-Aminopyridin-3-yl)-N-methyl-N-[(1-methyl-1H-indol-2-yl)methyl]acrylamide; 3-(6-Aminopyridin-3-yl)-N-methyl-N-[(1-methyl-1H-indol-2-yl)methyl]propionamide; 3-[(N-Acetyl-N-methylamino)methyl]-4-amino-N-methyl-N-(1-methyl-1H-indol-2-ylmethyl)benzamide; 3-[(N-Acetyl-N-methylamino)methyl]-N-methyl-N-(1-methyl-1H-indol-2-ylmethyl)benzamide; 4-Amino-N-methyl-N-(1-methyl-1H-indol-2-ylmethyl)-benzamide; 6-Amino-N-methyl-N-(1-methyl-1H-indol-2-yl)nicotinamide; Triclosan
439. Malonyl-[acyl-carrier protein] + Butyryl-[acp] <-> CO2 + Holo-[acyl-carrier protein] + 3-Oxohexanoyl-[acp]
   beta-ketoacyl-acyl-carrier-protein synthase I (EC 2.3.1.41): Homo sapiens OXSM (Q9NWU1)
440. NADP+ + Butyryl-[acp] <-> H+ + NADPH + But-2-enoyl-[acyl-carrier protein]
   enoyl-[acyl-carrier-protein] reductase (NADPH, A-specific) (EC 1.3.1.39): Staphylococcus aureus fabI (Q2FZQ3)
   enoyl-[acyl-carrier-protein] reductase (NADH) (EC 1.3.1.9): Vibrio cholerae fabV (Q9KRA3)
   inhibitors (-): (2E)-3-(6-Acetamidopyridin-3-yl)-N-methyl-N-[(1-methyl-1H-indol-2-yl)methyl]prop-2-enamide; (2E)-3-(6-Amino-5-methylpyridin-3-yl)-N-methyl-N-[(1-methyl-1H-indol-2-yl)methyl]prop-2-enamide; (2E)-3-(6-Aminopyridin-3-yl)-N-methyl-N-[(1-methyl-1H-indol-2-yl)methyl]prop-2-enamide; (E)-3-(2-Aminopyrimidin-5-yl)-N-methyl-N-(1-methyl-1H-indol-2-ylmethyl)acrylamide; (E)-3-(6-Acetylamino-5-methylpyridin-3-yl)-N-methylN-(1-methyl-1H-indol-2-ylmethyl)acrylamide; (E)-N-(1,2-Dimethyl-1H-indol-3-ylmethyl)-N-methyl-3-(7-oxo-5,6,7,8-tetrahydro-1,8-naphthyridin-3-yl)acrylamide; (E)-N-Methyl-3-(7-oxo-5,6,7,8-tetrahydro-1,8-naphthyridin-3-yl)-N-(1,2,7-trimethyl-1H-indol-3-ylmethyl)acrylamide; (E)-N-Methyl-N-(1-methyl-1H-indol-2-ylmethyl)-3-(7-oxo-5,6,7,8-tetrahydro-1,8-naphthyridin-3-yl)acrylamide; (E)-N-Methyl-N-(1-methyl-1H-indol-2-ylmethyl)-3-(pyridin-3-yl)acrylamide; (E)-N-Methyl-N-(1-methyl-1H-indol-3-ylmethyl)-3-(7-oxo-5,6,7,8-tetrahydro-1,8-naphthyridin-3-yl)acrylamide; (E)-N-Methyl-N-(2-methyl-1H-indol-3-ylmethyl)-3-(7-oxo-5,6,7,8-tetrahydro-1,8-naphthyridin-3-yl)acrylamide; (E)-N-Methyl-N-[(1-methyl-1H-indol-2-ylmethyl)]-3-(5,6,7,8-tetrahydro-1,8-naphthyridin-3-yl)acrylamide; 2-[(Carbomethoxy)methyl]-N,4-dimethyl-N-(1-methyl-1H-indol-2-ylmethyl)-3-oxo-2,3,4,5-tetrahydro-1H-1,4-benzodiazepine-7-carboxamide; 3-[(N-Acetyl-N-methylamino)methyl]-4-amino-N-methyl-N-(1-methyl-1H-indol-2-ylmethyl)benzamide; 3-[(N-Acetyl-N-methylamino)methyl]-N-methyl-N-(1-methyl-1H-indol-2-ylmethyl)benzamide; 4-Amino-N-methyl-N-(1-methyl-1H-indol-2-ylmethyl)-benzamide; 6-Amino-N-methyl-N-(1-methyl-1H-indol-2-yl)nicotinamide; N,4-Dimethyl-N-(1-methyl-1H-indol-2-ylmethyl)-3-oxo-2,3,4,5-tetrahydro-1H-1,4-benzodiazepine-7-carboxamide; Triclosan
441. NAD+ + 3,4-Dihydroxyphenylethyleneglycol <-> NADH + H+ + 3,4-Dihydroxymandelaldehyde
442. S-Adenosyl-L-methionine + 3,4-Dihydroxyphenylethyleneglycol <-> S-Adenosyl-L-homocysteine + 3-Methoxy-4-hydroxyphenylethyleneglycol
443. NAD+ + Ephedrine <-> NADH + H+ + (R)-2-Methylimino-1-phenylpropan-1-ol
444. O2 + Reduced acceptor + Pregnenolone <-> H2O + Acceptor + 17alpha-Hydroxypregnenolone
445. NAD+ + Pregnenolone <-> NADH + H+ + Progesterone
   3beta-hydroxy-Delta5-steroid dehydrogenase (EC 1.1.1.145): Mus musculus Hsd3b1 (P24815), Hsd3b3 (P26150)
446. Gibberellin A36 <-> CO2 + Gibberellin A4
447. H2O + D-Xylono-1,4-lactone <-> D-Xylonate
448. H2O + Phosphoribosyl-ATP <-> Diphosphate + Phosphoribosyl-AMP
449. Diphosphate + Phosphoribosyl-ATP <-> ATP + 5-Phospho-alpha-D-ribose 1-diphosphate
   ATP phosphoribosyltransferase (EC 2.4.2.17): Arabidopsis thaliana HISN1B (Q8GSJ1), HISN1A (Q9S762)
   inhibitors (-): L-Histidine; Triazolealanine
450. NAD+ + cis-1,2-Dihydrobenzene-1,2-diol <-> NADH + H+ + Catechol
451. H2O + 2',3'-Cyclic AMP <-> Adenosine 3'-phosphate
   2',3'-cyclic-nucleotide 2'-phosphodiesterase (EC 3.1.4.16): Staphylococcus aureus rny (Q2FZ08)
452. Lactoyl-CoA <-> H2O + Acryloyl-CoA
453. NADP+ + L-Pipecolate <-> H+ + NADPH + delta1-Piperideine-2-carboxylate
   pyrroline-2-carboxylate reductase (EC 1.5.1.1): Azospirillum brasilense lhpI (V5YW53)
   Delta1-piperideine-2-carboxylate reductase (EC 1.5.1.21): Pseudomonas aeruginosa lhpD (Q9I492)
   1-pyrroline-2-carboxylate reductase [NAD(P)H] (EC 1.5.1.49): Colwellia psychrerythraea lhpI (Q485R8)
454. NAD+ + L-Pipecolate <-> NADH + H+ + delta1-Piperideine-2-carboxylate
   pyrroline-2-carboxylate reductase (EC 1.5.1.1): Azospirillum brasilense lhpI (V5YW53)
   1-pyrroline-2-carboxylate reductase [NAD(P)H] (EC 1.5.1.49): Colwellia psychrerythraea
455. O2 + L-Pipecolate <-> H2O2 + 2,3,4,5-Tetrahydropyridine-2-carboxylate
   L-pipecolate oxidase (EC 1.5.3.7): Schizosaccharomyces pombe fap1 (O43029)
456. FAD + L-Pipecolate <-> FADH2 + 2,3,4,5-Tetrahydropyridine-2-carboxylate
457. NADP+ + dTDP-6-deoxy-L-talose <-> H+ + NADPH + dTDP-4-dehydro-beta-L-rhamnose
458. Prostaglandin H2 <-> Prostaglandin I2
   prostaglandin-I synthase (EC 5.3.99.4): Homo sapiens PTGIS (Q16647)
   cofactors: Heme
459. Prostaglandin H2 <-> Prostaglandin E2
   prostaglandin-E synthase (EC 5.3.99.3): Homo sapiens PTGES (O14684); Macaca fascicularis PTGES2 (Q9N0A4); Rattus norvegicus Ptges3 (P83868)
   activators (+): Dodecylmaltoside
   inhibitors (-): Dyphylline; MK-886; Oxacillin
   cofactors: Reduced glutathione
460. Prostaglandin H2 <-> Prostaglandin D2
   prostaglandin-D synthase (EC 5.3.99.2): Homo sapiens HPGDS (O60760), PTGDS (P41222); Mus musculus Ptgds (O09114), Hpgds (Q9JHF7); Rattus norvegicus Hpgds (O35543), Ptgds (P22057)
   prostaglandin-E synthase (EC 5.3.99.3): Homo sapiens PTGES (O14684)
   prostaglandin-I synthase (EC 5.3.99.4): Homo sapiens PTGIS (Q16647)
   inhibitors (-): 1-Chloro-2,4-dinitrobenzene; 2-(2'-Benzothiazolyl)-5-styryl-3-(4'-phthalhydrazidyl)tetrazolium chloride; 4-Dibenzo[a,d]cyclohepten-5-ylidene-1-[4-(2H-tetrazol-5-yl)-butyl]-piperidine; 9,11-Dideoxy-9alpha,11alpha-methanoepoxy prostaglandin F2alpha; 9,11-Epoxymethano-prostaglandin H2; Bilirubin; Indocyanine green
   cofactors: Ca2+; Ethylenediaminetetraacetic acid; Heme; Mg2+; Reduced glutathione
461. Prostaglandin H2 <-> Thromboxane A2
462. Piperideine + Pelletierine <-> Anapheline
463. L-Valine + 2-Oxoglutarate <-> L-Glutamate + alpha-Ketovaline
   branched-chain-amino-acid transaminase (EC 2.6.1.42): Arabidopsis thaliana BCAT3 (Q9M401); Bacillus anthracis ilvE1 (Q81JD6); Bacillus cereus ilvE (Q84CY6); Bacillus subtilis ilvE (O31461), ilvK (P39576); Homo sapiens BCAT2 (O15382); Methanococcus aeolicus ilvE (A6UWA0); Rattus norvegicus Bcat2 (O35854), Bcat1 (P54690)
   activators (+): 1,4-Dithiothreitol
   cofactors: Pyridoxal phosphate
464. Pyruvate + L-Valine <-> L-Alanine + alpha-Ketovaline
465. NAD+ + H2O + L-Valine <-> NADH + H+ + NH3 + alpha-Ketovaline
   valine dehydrogenase (NADP+) (EC 1.4.1.8): Streptomyces albus vdh (O69056); Streptomyces fradiae vdh (P40176)
   phenylalanine dehydrogenase (EC 1.4.1.20): Bacillus badius pdh (Q59224); Lysinibacillus sphaericus pdh (P23307)
466. Long-chain alcohol + Acylglycerone phosphate <-> Long-chain acid anion + O-Alkylglycerone phosphate
467. NADP+ + Coniferyl alcohol <-> H+ + NADPH + Coniferaldehyde
   cinnamyl-alcohol dehydrogenase (EC 1.1.1.195): Arabidopsis thaliana CAD7 (Q02971); Oryza sativa CAD2 (Q6ZHS4); Populus tremuloides Q94G59
   alcohol dehydrogenase (NADP+) (EC 1.1.1.2): Mycobacterium bovis adhC (P0A4X1)
   cofactors: Zn2+
468. L-threo-3-Methylaspartate <-> L-Glutamate
   methylaspartate mutase (EC 5.4.99.1): Clostridium cochlearium glmE (P80077), glmS (P80078); Clostridium tetanomorphum glmS (Q05488), glmE (Q05509)
   cofactors: 5'-Deoxyadenosine; Cob(II)alamin; Coenzyme B12; Methylcobalamin
469. L-threo-3-Methylaspartate <-> NH3 + Mesaconate
470. (3R)-3-Hydroxydecanoyl-[acyl-carrier protein] <-> H2O + trans-Dec-2-enoyl-[acp]
   3-hydroxyoctanoyl-[acyl-carrier-protein] dehydratase (EC 4.2.1.59): Spinacia oleracea
471. NADP+ + Quinate <-> H+ + NADPH + 3-Dehydroquinate
   quinate/shikimate dehydrogenase (EC 1.1.1.282): Escherichia coli ydiB (P0A6D5)
472. NAD+ + Quinate <-> NADH + H+ + 3-Dehydroquinate
   quinate/shikimate dehydrogenase (EC 1.1.1.282): Escherichia coli ydiB (P0A6D5)
473. Cyanide + Thiosulfate <-> Sulfite + Thiocyanate
   thiosulfate sulfurtransferase (EC 2.8.1.1): Arabidopsis thaliana STR1 (O64530), STR2 (Q24JL3), STR16 (Q39129), STR18 (Q9FKW8); Escherichia coli pspE (P23857); Homo sapiens; Mus musculus Tst (P52196); Rattus norvegicus Tst (P24329), Mpst (P97532)
   activators (+): Cysteine
   inhibitors (-): NaCl; Sodium sulfate
474. O-Acetyl-L-serine + Thiosulfate <-> Acetate + S-Sulfo-L-cysteine
   cysteine synthase (EC 2.5.1.47): Aeropyrum pernix; Salmonella typhimurium cysM (P29848)
   cofactors: Pyridoxal phosphate
475. H+ + Reduced thioredoxin + O-Acetyl-L-homoserine + Thiosulfate <-> Acetate + Oxidized thioredoxin + L-Homocysteine + Sulfite
476. Holocytochrome c <-> Heme + Apocytochrome c
477. Thiamin + Pyridine <-> Heteropyrithiamine + 5-(2-Hydroxyethyl)-4-methylthiazole
478. O2 + Thiamin <-> H2O2 + Thiamine aldehyde
479. Phosphate + Thiamin <-> H2O + Thiamine monophosphate
480. ATP + Thiamin <-> ADP + Thiamine monophosphate
481. ATP + Thiamin <-> AMP + Thiamine diphosphate
   thiamine diphosphokinase (EC 2.7.6.2): Arabidopsis thaliana TPK1 (B9DGU7), TPK2 (F4IV16); Schizosaccharomyces pombe tnr3 (P41888)
   activators (+): Mg2+
   cofactors: Mg2+
482. D-Mannonate <-> H2O + 2-Dehydro-3-deoxy-D-gluconate
483. NAD+ + D-Mannonate <-> NADH + H+ + D-Fructuronate
484. H2O + 2-Succinylbenzoate <-> 2-Succinyl-6-hydroxy-2,4-cyclohexadiene-1-carboxylate
   Hydro-lyases (EC 4.2.1): Escherichia coli menC (P29208); Geobacillus kaustophilus menC (Q5L1G9)
   o-succinylbenzoate synthase (EC 4.2.1.113): Amycolatopsis sp. Aaar (Q44244); Bacillus subtilis menC (O34514); Escherichia coli menC (P29208), ycjG (P51981)
   inhibitors (-): Salicylhydroxamic acid
485. ATP + Coenzyme A + 2-Succinylbenzoate <-> Diphosphate + AMP + 2-Succinylbenzoyl-CoA
486. H2O + N6-D-Biotinyl-L-lysine <-> L-Lysine + Biotin
487. O2 + 2-Oxoglutarate + Eriodictyol <-> CO2 + Succinate + Taxifolin
488. 2,7,4'-Trihydroxyisoflavanone <-> H2O + Daidzein
   2-hydroxyisoflavanone dehydratase (EC 4.2.1.105): Glycine max HIDH (Q5NUF3); Glycyrrhiza echinata
489. Sedoheptulose 1,7-bisphosphate <-> Glycerone phosphate + D-Erythrose 4-phosphate
   fructose-bisphosphate aldolase (EC 4.1.2.13): Cyanophora paradoxa; Ricinus communis; Saccharomyces cerevisiae; Spinacia oleracea; Synechocystis sp.; Vigna radiata
490. H2O + Sedoheptulose 1,7-bisphosphate <-> Phosphate + Sedoheptulose 7-phosphate
   sedoheptulose-bisphosphatase (EC 3.1.3.37): Spinacia oleracea O20252; Synechococcus elongatus Synpcc7942_0505 (Q31QY2); Triticum aestivum P46285
   inhibitors (-): Ca2+; Fructose 2,6-bisphosphate
   cofactors: Mg2+
491. 3 H2O + 7,8-Dihydroneopterin 3'-triphosphate <-> 3 Phosphate + 7,8-Dihydroneopterin
492. H2O + 7,8-Dihydroneopterin 3'-triphosphate <-> 2,5-Diamino-6-(5'-triphosphoryl-3',4'-trihydroxy-2'-oxopentyl)- amino-4-oxopyrimidine
493. 7,8-Dihydroneopterin 3'-triphosphate <-> Triphosphate + 6-Pyruvoyltetrahydropterin
   6-pyruvoyltetrahydropterin synthase (EC 4.2.3.12): Homo sapiens PTS (Q03393); Salmo salar
494. H2O + 7,8-Dihydroneopterin 3'-triphosphate <-> Diphosphate + Dihydroneopterin phosphate
495. NAD+ + 3,4,6-Trichloro-cis-1,2-dihydroxycyclohexa-3,5-diene <-> NADH + H+ + 3,4,6-Trichlorocatechol
496. O2 + 2 D-Urobilinogen <-> 2 H2O + 2 D-Urobilin
497. S-Adenosyl-L-homocysteine + Cephamycin C <-> S-Adenosyl-L-methionine + 7a-Hydroxy-o-carbamoyl-deacetylcephalosporin C
498. H+ + NADPH + L-Glyceraldehyde <-> NADP+ + Glycerol
   glycerol 2-dehydrogenase (NADP+) (EC 1.1.1.156): Trichoderma reesei gld2 (Q0GYU4)
   glycerol dehydrogenase (NADP+) (EC 1.1.1.72): Trichoderma reesei gld1 (Q0GYU5)
   alcohol dehydrogenase (NADP+) (EC 1.1.1.2): Gallus gallus
   aldehyde reductase (EC 1.1.1.21): Homo sapiens AKR1B1 (P15121)
   trans-1,2-dihydrobenzene-1,2-diol dehydrogenase (EC 1.3.1.20): Canis familiaris DHDH (Q9TV68); Macaca fuscata DHDH (Q7JK39)
499. H2O + 4-Imidazolone-5-propanoate <-> N-Formimino-L-glutamate
500. 4-Imidazolone-5-propanoate <-> H2O + Urocanate
501. L-Glutamate + 5-Formyltetrahydrofolate <-> 5,6,7,8-Tetrahydrofolate + N-Formyl-L-glutamate
502. ATP + 5-Formyltetrahydrofolate <-> ADP + Phosphate + 5,10-Methenyltetrahydrofolate
   5-formyltetrahydrofolate cyclo-ligase (EC 6.3.3.2): Mycoplasma pneumoniae MPN_348 (P75430); Saccharomyces cerevisiae FAU1 (P40099)
   inhibitors (-): Sulfate
   cofactors: Mg2+
503. 2 Reduced glutathione + Cystine <-> Oxidized glutathione + 2 Cysteine
504. NAD+ + (-)-Shikimate <-> NADH + H+ + (-)-3-Dehydroshikimate
   hydroxycyclohexanecarboxylate dehydrogenase (EC 1.1.1.166): Lactobacillus plantarum
505. NADP+ + D-Arabinose <-> H+ + NADPH + D-Arabinono-1,4-lactone
   D-xylose 1-dehydrogenase (NADP+) (EC 1.1.1.179): Sus scrofa DHDH (Q9TV69); Trichoderma reesei
   trans-1,2-dihydrobenzene-1,2-diol dehydrogenase (EC 1.3.1.20): Canis familiaris DHDH (Q9TV68); Macaca fuscata DHDH (Q7JK39); Oryctolagus cuniculus DHDH (Q9TV70); Sus scrofa DHDH (Q9TV69)
506. NAD+ + D-Arabinose <-> NADH + H+ + D-Arabinono-1,4-lactone
   D-threo-aldose 1-dehydrogenase (EC 1.1.1.122): Sus scrofa
   D-arabinose 1-dehydrogenase (EC 1.1.1.116): Saccharomyces cerevisiae ARA2 (Q04212)
   pyridoxal 4-dehydrogenase (EC 1.1.1.107): Microbacterium luteolum pld1 (Q76KC2)
507. NADP+ + 14-Demethyllanosterol <-> H+ + NADPH + 4,4-Dimethyl-5alpha-cholesta-8,14,24-trien-3beta-ol
508. NAD+ + L-Dihydroorotate <-> NADH + H+ + Orotate
   dihydroorotate dehydrogenase (NAD+) (EC 1.3.1.14): Bacillus subtilis; Clostridium oroticum; Enterococcus faecalis pyrDB (P0DH74), pyrK (P0DH76); Lactococcus lactis subsp. lactis pyrK (Q9CFW7), pyrDB (Q9CFW8)
509. O2 + L-Dihydroorotate <-> H2O2 + Orotate
   dihydroorotate dehydrogenase (fumarate) (EC 1.3.98.1): Bacillus subtilis pyrK (P25983), pyrD (P25996); Enterococcus faecalis pyrDA (P59626); Escherichia coli; Lactococcus lactis pyrDA (Q9CFC9); Saccharomyces cerevisiae URA1 (P28272)
   inhibitors (-): 2-Phenyl-4-(4-fluorophenyl)-1,2,4-thiadiazolidine-3,5-dione
   cofactors: 2,3-Dimethoxy-5-methyl-1,4-benzoquinone; 2,6-Dichloroindophenol; Riboflavin-5-phosphate
510. Fumarate + L-Dihydroorotate <-> Succinate + Orotate
   dihydroorotate dehydrogenase (fumarate) (EC 1.3.98.1): Enterococcus faecalis pyrDA (P59626); Escherichia coli; Lactococcus lactis; Lactococcus lactis subsp. lactis pyrDA (Q9CFC9); Saccharomyces cerevisiae URA1 (P28272); Saccharomyces kluyveri URA1 (Q7Z892)
   inhibitors (-): 3,4-Dihydroxybenzoate; 3,5-Dihydroxybenzoate
   cofactors: Riboflavin-5-phosphate
511. H2O + L-Dihydroorotate <-> N-Carbamoyl-L-aspartate
   dihydroorotase (EC 3.5.2.3): Aquifex aeolicus pyrC (O66990); Clostridium oroticum; Escherichia coli pyrC (P05020); Homo sapiens CAD (P27708); Mesocricetus auratus CAD (P08955); Mus musculus Cad (B2RQC6)
   inhibitors (-): 5-Aminoorotate; 5-Bromoorotate; 5-Fluoroorotate; 5-Iodoorotate; 5-Methylorotate; Orotate
   cofactors: Zn2+
512. L-Homocysteine + 5-Methyltetrahydropteroyltri-L-glutamate <-> L-Methionine + Tetrahydropteroyltri-L-glutamate
513. (R)-S-Lactoylglutathione <-> Reduced glutathione + Methylglyoxal
   lactoylglutathione lyase (EC 4.4.1.5): Escherichia coli; Homo sapiens GLO1 (Q04760); Onchocerca volvulus; Rattus norvegicus Glo1 (Q6P7Q4); Saccharomyces cerevisiae; Schizosaccharomyces pombe; Sus scrofa
514. H2O + (R)-S-Lactoylglutathione <-> Reduced glutathione + D-Lactate
   hydroxyacylglutathione hydrolase (EC 3.1.2.6): Arabidopsis thaliana GLX2-2 (O24496); Aves; Bos taurus; Brassica juncea; Candida albicans; Escherichia coli gloB (P0AC84); Homo sapiens HAGH (Q16775); Mammalia; Mus musculus; Pituophis catenifer; Plasmodium falciparum; Rana catesbeiana; Rattus norvegicus Hagh (O35952); Saccharomyces cerevisiae; Squalus acanthias
   inhibitors (-): Dioleoyl phosphatidic acid; Dipalmitoyl phosphatidylserine; Hemithioacetal; Phosphatidylserine; S-(N-hydroxy-N-clorophenylcarbamoyl)glutathione; S-Carbobenzoxyglutathione; S-N-hydroxy-N-bromophenylcarbamoyl glutathione; S-p-Nitronezoxycarbonylglutathione
515. dTDP + 3-O-Mycarosylerythronolide B <-> dTDP-beta-L-mycarose + Erythronolide B
516. dTDP-3-dimethylamino-3,4,6-trideoxy-D-glucose + 3-O-Mycarosylerythronolide B <-> dTDP + Erythromycin D
517. L-Fuconate <-> H2O + 2-Dehydro-3-deoxy-L-fuconate
   L-fuconate dehydratase (EC 4.2.1.68): Xanthomonas campestris XCC4069 (Q8P3K2)
518. NAD+ + O-Phospho-4-hydroxy-L-threonine <-> NADH + H+ + 2-Amino-3-oxo-4-phosphonooxybutyrate
519. 2-Oxoglutarate + O-Phospho-4-hydroxy-L-threonine <-> L-Glutamate + 2-Oxo-3-hydroxy-4-phosphobutanoate
   phosphoserine transaminase (EC 2.6.1.52): Escherichia coli serC (P23721)
   cofactors: Pyridoxal phosphate
520. dTDP-D-mycaminose + Tylactone <-> dTDP + 5-O-beta-D-Mycaminosyltylactone
521. H2O + 2',3'-Cyclic CMP <-> Cytidine 3'-phosphate
   pancreatic ribonuclease (EC 4.6.1.18): Balaenoptera physalus; Bos taurus SRN (P00669), RNASE1 (P61823); Equus caballus RNASE1 (P00674); Sus scrofa RNASE1 (P00671)
522. S-Adenosyl-L-methionine + Protein lysine <-> S-Adenosyl-L-homocysteine + Protein N6-methyl-L-lysine
523. O2 + 2-Oxoglutarate + Protein lysine <-> H2O + CO2 + Succinate + 5-Hydroxy-L-lysine
   With 2-oxoglutarate as one donor, and incorporation of one atom of oxygen into each donor (EC 1.14.11): Homo sapiens JMJD6 (Q6NYC1)
   cofactors: Fe2+
524. Coenzyme A + 2-Isopropylmalate <-> H2O + Acetyl-CoA + alpha-Ketovaline
   2-isopropylmalate synthase (EC 2.3.3.13): Mycobacterium tuberculosis leuA (P9WQB3)
   activators (+): Ca2+; Co2+; K+; Li+; Mg2+; Mn2+; NH4+; Na+; Rb+
   inhibitors (-): (S)-2-Hydroxyisovalerate; Zn2+; dethio-CoA
525. 2-Isopropylmalate <-> H2O + 2-Isopropylmaleate
   3-isopropylmalate dehydratase (EC 4.2.1.33): Methanocaldococcus jannaschii leuC (P81291), leuD (Q58673)
526. H2O + 2,3-Diketo-5-methylthiopentyl-1-phosphate <-> Phosphate + 1,2-Dihydroxy-5-(methylthio)pent-1-en-3-one
527. 2,3-Diketo-5-methylthiopentyl-1-phosphate <-> 2-Hydroxy-3-keto-5-methylthiopentenyl-1-phosphate
528. H2O + Spheroidene <-> Hydroxyspheroidene
   carotenoid 1,2-hydratase (EC 4.2.1.131): Rubrivivax gelatinosus crtC (P95619)
529. 2-Keto-3-deoxy-D-galactonate <-> Pyruvate + D-Glyceraldehyde
   2-Keto-3-deoxygluconate aldolase (EC 4.1.2.55): Sulfolobus solfataricus O54288
530. H2O + Leukotriene D4 <-> Glycine + Leukotriene E4
531. H2O + trans-1,3-Dichloropropene <-> HCl + trans-3-Chloro-2-propene-1-ol
532. UDP-2-acetamido-4-amino-2,4,6-trideoxyglucose + 2-Oxoglutarate <-> L-Glutamate + UDP-2-acetamido-4-dehydro-2,6-dideoxyglucose
533. Riboflavin-5-phosphate + (S)-4-Hydroxymandelate <-> Reduced FMN + 4-Hydroxyphenylglyoxylate
534. 5-Chloro-1,2,4-trihydroxybenzene <-> HCl + 2-Hydroxy-1,4-benzoquinone
535. NADP+ + 5,6-Dihydrouracil <-> H+ + Uracil + NADPH
   dihydropyrimidine dehydrogenase (NADP+) (EC 1.3.1.2): Rattus norvegicus Dpyd (O89000)
   cofactors: FAD; Fe2+
536. H2O + 5,6-Dihydrouracil <-> N-Carbamoyl-beta-alanine
   dihydropyrimidinase (EC 3.5.2.2): Blastobacter sp.; Pseudomonas aeruginosa dht (Q9I676); Rattus norvegicus; Saccharomyces kluyveri PYD2 (Q9P903)
   activators (+): Ca2+; Cd2+; Co2+; Mg2+; Mn2+; Ni2+; Zn2+
   inhibitors (-): (+)-Dihydromyricetin; Myricetin
   cofactors: Co2+
537. NAD+ + 5,6-Dihydrouracil <-> NADH + H+ + Uracil
   dihydropyrimidine dehydrogenase (NAD+) (EC 1.3.1.1): Escherichia coli preA (P25889), preT (P76440); Rattus norvegicus
538. H2O + 5-Amino-6-(5'-phosphoribitylamino)uracil <-> Phosphate + 4-(1-D-Ribitylamino)-5-amino-2,6-dihydroxypyrimidine
   5-amino-6-(5-phospho-D-ribitylamino)uracil phosphatase (EC 3.1.3.104): Bacillus subtilis yfnB (O06480), ntdB (O07565), ycsE (P42962), yxeH (P54947), yitU (P70947), ywtE (P96741)
   activators (+): Ba2+; Ca2+; Cd2+; Cu2+; Fe2+; Mg2+; Mn2+; Ni2+; Zn2+
539. NADP+ + 5-Amino-6-(5'-phosphoribitylamino)uracil <-> H+ + NADPH + 5-Amino-6-(5'-phosphoribosylamino)uracil
   5-amino-6-(5-phosphoribosylamino)uracil reductase (EC 1.1.1.193): Escherichia coli ribD (P25539)
   inhibitors (-): Isoniazid-NADP
   cofactors: Zn2+
540. H2O + N-Acetyl-D-galactosamine 6-phosphate <-> Acetate + D-Galactosamine 6-phosphate
541. NADP+ + (3R)-3-Hydroxyoctanoyl-[acyl-carrier protein] <-> H+ + NADPH + 3-Oxooctanoyl-[acp]
542. (3R)-3-Hydroxyoctanoyl-[acyl-carrier protein] <-> H2O + trans-Oct-2-enoyl-[acp]
   3-hydroxyoctanoyl-[acyl-carrier-protein] dehydratase (EC 4.2.1.59): Spinacia oleracea
543. 4-Hydroxy-2-oxoglutarate <-> Pyruvate + Glyoxylate
   4-hydroxy-2-oxoglutarate aldolase (EC 4.1.3.16): Bos taurus HOGA1 (Q0P5I5)
   4-hydroxy-4-methyl-2-oxoglutarate aldolase (EC 4.1.3.17): Pseudomonas putida Pput_1361 (A5W059)
   cofactors: Mg2+; Mn2+
544. H2O + 2',3'-Cyclic UMP <-> Uridine 3'-phosphate
   pancreatic ribonuclease (EC 4.6.1.18): Balaenoptera physalus; Bos taurus RNASE1 (P61823); Equus caballus RNASE1 (P00674); Sus scrofa RNASE1 (P00671)
545. ATP + 2 H2O + 5-Oxo-L-proline <-> ADP + Phosphate + L-Glutamate
   5-oxoprolinase (ATP-hydrolysing) (EC 3.5.2.9): Sus scrofa
546. NAD+ + (S)-3-Hydroxybutanoyl-CoA <-> NADH + H+ + Acetoacetyl-CoA
   3-hydroxyacyl-CoA dehydrogenase (EC 1.1.1.35): Escherichia coli fadA (P21151), fadB (P21177); Homo sapiens HSD17B10 (Q99714); Rattus norvegicus
   3-hydroxy-2-methylbutyryl-CoA dehydrogenase (EC 1.1.1.178): Rattus norvegicus
547. (S)-3-Hydroxybutanoyl-CoA <-> H2O + Crotonoyl-CoA
   3-hydroxypropionyl-CoA dehydratase (EC 4.2.1.116): Metallosphaera sedula atpA (A4Y189)
   enoyl-CoA hydratase (EC 4.2.1.17): Arabidopsis thaliana; Bos taurus ECHS1 (Q58DM8); Homo sapiens ECHS1 (P30084), EHHADH (Q08426)
   inhibitors (-): Acetoacetyl-CoA
548. NADP+ + (S)-3-Hydroxybutanoyl-CoA <-> H+ + NADPH + Acetoacetyl-CoA
   3-hydroxyacyl-CoA dehydrogenase (EC 1.1.1.35): Rattus norvegicus
549. (S)-3-Hydroxybutanoyl-CoA <-> (R)-3-Hydroxybutanoyl-CoA
550. Pyruvate + NTP <-> Phosphoenolpyruvate + NDP
551. 2 UDPglucuronate + Bilirubin <-> 2 UDP + Bilirubin beta-diglucuronide
   glucuronosyltransferase (EC 2.4.1.17): Homo sapiens UGT1A1 (P22309); Macaca mulatta Q95KM4
552. NADP+ + Bilirubin <-> H+ + NADPH + Biliverdin
   biliverdin reductase (EC 1.3.1.24): Homo sapiens BLVRB (P30043), BLVRA (P53004); Rattus norvegicus Blvra (P46844); Salmo salar
553. NAD+ + Bilirubin <-> NADH + H+ + Biliverdin
   biliverdin reductase (EC 1.3.1.24): Cavia porcellus; Homo sapiens BLVRB (P30043), BLVRA (P53004); Rattus norvegicus Blvra (P46844); Salmo salar
554. Coenzyme A + 2-Hydroxyglutarate <-> H2O + Glyoxylate + Propanoyl-CoA
555. Acetyl-CoA + 2-Hydroxyglutarate <-> Acetate + 2-Hydroxyglutaryl-CoA
556. FAD + 2-Hydroxyglutarate <-> 2-Oxoglutarate + FADH2
557. 2 S-Adenosyl-L-methionine + Precorrin 6Y <-> CO2 + 2 S-Adenosyl-L-homocysteine + Precorrin 8X
558. NADP+ + Precorrin 6Y <-> H+ + NADPH + Precorrin 6X
559. H2O + P1,P4-Bis(5'-xanthosyl) tetraphosphate <-> XMP + XTP
560. Diphosphate + 3'-Dephospho-CoA <-> ATP + 4'-Phosphopantetheine
   pantetheine-phosphate adenylyltransferase (EC 2.7.7.3): Escherichia coli coaD (P0A6I6)
561. H2O + NADP+ + 6-Oxohexanoate <-> H+ + NADPH + Adipate
562. 2 H2O + NADP+ + (S)-Canadine <-> H+ + NADPH + O2 + 5,8,13,13a-Tetrahydrocolumbamine
   (S)-canadine synthase (EC 1.14.19.68): Coptis japonica CYP719A1 (Q948Y1)
   inhibitors (-): (S)-Scoulerine
563. H2O + Cocaine <-> Benzoate + Ecgonine methyl ester
   cocaine esterase (EC 3.1.1.84): Homo sapiens CES2 (O00748)
564. Ethanolamine phosphate + Hexadecenal <-> Sphingosine 1-phosphate
   sphinganine-1-phosphate aldolase (EC 4.1.2.27): Homo sapiens SGPL1 (O95470)
   inhibitors (-): (R)-1-Benzyl-4-(3-methyl-4-(5-(trifluoromethyl)pyridin-2-yl)-piperazin-1-yl)phthalazine; (R)-1-Benzyl-4-(3-methyl-4-(5-nitropyridin-2-yl)piperazin-1-yl)-phthalazine; (R)-1-Benzyl-4-(4-(5-cyanopyridin-2-yl)-3-methylpiperazin-1-yl)phthalazine-6-carbonitrile; (R)-4-Benzyl-1-(4-(5-cyanopyridin-2-yl)-3-methylpiperazin-1-yl)phthalazine-6-carbonitrile; (R)-6-(2-Methyl-4-(4-phenethylphthalazin-1-yl)piperazin-1-yl)nicotinonitrile; (R)-6-(4-(4-Benzyl-6-(trifluoromethyl)phthalazin-1-yl)-2-methylpiperazin-1-yl)nicotinonitrile; (R)-6-(4-(4-Benzyl-6-chlorophthalazin-1-yl)-2-methylpiperazin-1-yl)nicotinonitrile; (R)-6-(4-(4-Benzyl-7-(trifluoromethyl)phthalazin-1-yl)-2-methylpiperazin-1-yl)-nicotinonitrile; (R)-6-(4-(4-Benzyl-7-chlorophthalazin-1-yl)-2-methylpiperazin-1-yl)nicotinonitrile; (R)-6-(4-(4-Benzylphthalazin-1-yl)-2-ethylpiperazin-1-yl)nicotinonitrile; (R)-6-(4-(4-Benzylphthalazin-1-yl)-2-isopropylpiperazin-1-yl)-nicotinonitrile; (R)-6-(4-(4-Benzylphthalazin-1-yl)-2-methylpiperazin-1-yl)-nicotinic acid ethyl ester; 6-[(R)-4-(4-Benzylphthalazin-1-yl)-2-methylpiperazin-1-yl]nicotinonitrile; Fingolimod
   cofactors: Pyridoxal phosphate
565. NAD+ + H2O + Salicylaldehyde <-> NADH + H+ + Salicylate
   aldehyde dehydrogenase (NAD+) (EC 1.2.1.3): Homo sapiens ALDH2 (P05091)
566. NAD+ + H2O + L-Leucine <-> NADH + H+ + NH3 + 4-Methyl-2-oxopentanoate
   phenylalanine dehydrogenase (EC 1.4.1.20): Bacillus badius pdh (Q59224); Lysinibacillus sphaericus pdh (P23307); Thermoactinomyces intermedius pdh (P22823)
   valine dehydrogenase (NADP+) (EC 1.4.1.8): Streptomyces fradiae vdh (P40176)
567. L-Leucine + 2-Oxoglutarate <-> L-Glutamate + 4-Methyl-2-oxopentanoate
   branched-chain-amino-acid transaminase (EC 2.6.1.42): Arabidopsis thaliana BCAT4 (Q9LE06), BCAT3 (Q9M401), BCAT2 (Q9M439); Bacillus anthracis ilvE1 (Q81JD6); Bacillus brevis; Bacillus cereus ilvE (Q84CY6); Bacillus subtilis ilvE (O31461), ilvK (P39576); Homo sapiens BCAT2 (O15382), BCAT1 (P54687); Methanococcus aeolicus ilvE (A6UWA0); Rattus norvegicus Bcat1 (P54690)
   aromatic-amino-acid transaminase (EC 2.6.1.57): Bacillus brevis
   aspartate transaminase (EC 2.6.1.1): Bacillus brevis
   methionine transaminase (EC 2.6.1.88): Arabidopsis thaliana BCAT4 (Q9LE06)
   2-aminoadipate transaminase (EC 2.6.1.39): Thermus thermophilus lysN (Q72LL6)
   activators (+): 1,4-Dithiothreitol
   inhibitors (-): Gabapentin
   cofactors: Pyridoxal phosphate
568. Oxidized glutathione + [Xanthine dehydrogenase] <-> Reduced glutathione + [Xanthine oxidase]
569. CO2 + 5-Aminoimidazole <-> 5-Amino-4-imidazole carboxylate
570. H2O + 5-Aminoimidazole <-> NH3 + 5-Imidazolone
571. H2O + NADP+ + D-Nopaline <-> H+ + L-Arginine + NADPH + 2-Oxoglutarate
572. NAD+ + L-Arabitol <-> NADH + H+ + L-Xylulose
   L-arabinitol 4-dehydrogenase (EC 1.1.1.12): Trichoderma reesei lad1 (Q96V44)